MNXR151217: magnesium-protoporphyrin IX monomethyl ester (oxidative) cyclase

Reaction: 2 H(+) (MNXM1) + 3 O2 (MNXM735438) + 3 NADPH (MNXM738702) + magnesium-protoporphyrin IX 13-monomethyl ester (MNXM741293) = 3 NADP(+) (MNXM5) + 3,8-divinyl protochlorophyllide a (MNXM741310) + 5 H2O (WATER)
Mass and charge balanced.
Compounds:
- H(+) (MNXM1; mnx:PROTON), H, charge 1, SMILES [H+]
- O2 (MNXM735438; chebi:15379), O2, charge 0, SMILES O=O
- NADPH (MNXM738702; chebi:57783), C21H26N7O17P3, charge -4, SMILES NC(=O)C1=CN([C@@H]2O[C@H](COP(=O)([O-])OP(=O)([O-])OC[C@H]3O[C@@H](N4C=NC5=C4N=CN=C5N)[C@H](OP(=O)([O-])[O-])[C@@H]3O)[C@@H](O)[C@H]2O)C=CC1
- magnesium-protoporphyrin IX 13-monomethyl ester (MNXM741293; metacycM:MG-PROTOPORPHYRIN-MONOMETHYL-ESTER), C35H33MgN4O4, charge -1, SMILES C=CC1=C(C)C2=CC3=C(C=C)C(C)=C4C=C5C(C)=C(CCC(=O)[O-])C6=N5~[Mg]5(N7C(=CC1=N2~5)C(C)=C(CCC(=O)OC)C7=C6)N43
- NADP(+) (MNXM5; chebi:58349), C21H25N7O17P3, charge -3, SMILES NC(=O)C1=CC=C[N+]([C@@H]2O[C@H](COP(=O)([O-])OP(=O)([O-])OC[C@H]3O[C@@H](N4C=NC5=C4N=CN=C5N)[C@H](OP(=O)([O-])[O-])[C@@H]3O)[C@@H](O)[C@H]2O)=C1
- 3,8-divinyl protochlorophyllide a (MNXM741310; metacycM:DIVINYL-PROTOCHLOROPHYLLIDE-A), C35H28MgN4O5, charge -2, SMILES C=CC1=C(C)C2=CC3=C(C=C)C(C)=C4C=C5C(C)=C(CCC(=O)[O-])C6=N5~[Mg]5(N43)N3C(=CC1=N2~5)C(C)=C1C(=O)[C-](C(=O)OC)C6=C13
- H2O (WATER; mnx:WATER), H2O, charge 0, SMILES [H]O[H]
EC numbers: 1.14.13.81 (magnesium-protoporphyrin IX monomethyl ester (oxidative) cyclase)

The same reaction in each source database:
- MetaCyc RXN-13191: magnesium-protoporphyrin IX 13-monomethyl ester + 3 NADPH + 2 H+ + 3 dioxygen => 3,8-divinyl protochlorophyllide a + 3 NADP+ + 5 H2O
